Slc9c1 (MGI:MGI:2685456)
Organism: Mus musculus
Type: Gene Ontology causal activity model

Annotated activities:
- Slc9c1 acts causally upstream of or within flagellated sperm motility [mutant phenotype: PMID 14634667]
Other statements:
- Slc9c1 (located in motile cilium) [direct assay: PMID 14634667]